Pyrrolidines
Rattus norvegicus, Comparative Toxicogenomics Database, MeSH D011759

Pyrrolidines analog results in decreased expression of mRNA:
- Abcc2, Cyp2b2, Cyp3a2, Cyp7a1, Slc10a1 (PMID 26365562)

Pyrrolidines analog results in increased expression of mRNA:
- Abcc3, Hmox1 (PMID 26365562)

Effects on cell and tissue processes:
- [Plant Extracts affects metabolic process] which results in decreased abundance of Pyrrolidines, in Serum (PMID 34089294)
